Prognostic and immune infiltration signatures of proteasome 26S subunit, non-ATPase (PSMD) family genes in breast cancer patients
Prognostic and immune infiltration signatures of proteasome 26S subunit, non-ATPase (PSMD) family genes in breast cancer patients. Do Thi Minh Xuan, et al. Aging (Albany NY). 2021 Nov 30;13(22):24882-24913. PMC8660617, F10

Cell cycle-related networks correlated with the 26S proteasome delta subunit, non-ATPase 2 (PSMD2) family gene in breast cancer (BRCA). MetaCore pathway analysis of biological processes revealed that pathways related to "Cell cycle_The metaphase checkpoint" were significantly associated with BRCA development.

Text mining of the figure suggests these Homo sapiens genes: APC, ESR1, ATR, ATM, INCENP, CENPB, DSN1, NSL1, CENPA, MIS12, CENPH, NDC80, PLAT, CDC20
